ubiquitin carboxyl-terminal hydrolase 10
KEGG ortholog K11873
Symbol: UBP10
EC: 3.4.19.12

[Functional classification]
* Enzymes > 3. Hydrolases > 3.1  Acting on ester bonds > 3.1.2  Thioester hydrolases > 3.1.2.15  ubiquitin thiolesterase
* Peptidases > Cysteine Peptidases > Family C19: ubiquitin-specific protease family
* Ubiquitin system > Deubiquitinating enzyme (DUB) > Ubiquitin-specific proteases (UBPs) > UBP/USP

[Genes in model organisms]
* Saccharomyces cerevisiae (budding yeast): UBP10

[Cross-references]
* GO:

[References]
* Reyes-Turcu FE et al. Regulation and cellular roles of ubiquitin-specific deubiquitinating enzymes. Annu Rev Biochem 78:363-97 (2009)
* Singer MS et al. Identification of high-copy disruptors of telomeric silencing in Saccharomyces cerevisiae. Genetics 150:613-32 (1998) PMID:9755194
